Tricarboxylic acid cycle in Salmonella paratyphi A (strain AKU_12601)

Class: Carbohydrate metabolism

Sub-pathway: succinate from succinyl-CoA (ligase route)
Step 1 of 1: Succinate--CoA ligase [ADP-forming] subunit beta, gene sucC (SSPA1867), UniProt B5BC72, EC 6.2.1.5
  succinyl-CoA + ADP + phosphate => succinate + ATP + CoA [RHEA:17661]
  succinyl-CoA + GDP + phosphate => GTP + succinate + CoA [RHEA:22120]
  Cofactors: Mg(2+)
  Function: Succinyl-CoA synthetase functions in the citric acid cycle (TCA), coupling the hydrolysis of succinyl-CoA to the synthesis of either ATP or GTP and thus represents the only step of substrate-level phosphorylation in the TCA. The beta subunit provides nucleotide specificity of the enzyme and binds the substrate succinate, while the binding sites for coenzyme A and phosphate are found in the alpha subunit.
  Evidence for the pathway: by sequence model
